Ift56 (MGI:MGI:2444853)
GO-CAM causal activity model. Organism: Mus musculus.

Annotated activities:
- Ift56 has intraciliary transport particle B binding [PMID 19253336]
- Ift56 acts causally upstream of or within manchette assembly (occurs in spermatid) [PMID 9674995]
- Ift56 acts causally upstream of or within photoreceptor cell morphogenesis [PMID 22718903]
- Ift56 acts causally upstream of or within photoreceptor cell differentiation [PMID 22718903]
- Ift56 acts causally upstream of or within spermatid development [PMID 7317942]
- Ift56 acts causally upstream of or within cilium assembly [PMID 22718903]
- Ift56 acts causally upstream of or within intraciliary anterograde transport [PMID 19253336]
Other statements:
- Ift56 (located in centrosome) [PMID 19253336]
- Ift56 (located in ciliary basal body (part of inner medullary collecting duct)) [PMID 22718903]
- Ift56 (located in cilium (part of photoreceptor cell)) [PMID 22718903]
- Ift56 (located in cilium) [PMID 19253336]